Reaction: Ceramide (homo sapiens) (MNXM1103817) [side 1] = Ceramide (homo sapiens) (MNXM1103817) [side 2]
Mass and charge balanced. Transport between compartments.

The same reaction in each source database:
- BiGG: Ceramide (homo sapiens) [Golgi] = Ceramide (homo sapiens) [cytosol]
- BiGG: Ceramide (homo sapiens) [endoplasmic reticulum] = Ceramide (homo sapiens) [cytosol]
- BiGG: Ceramide (homo sapiens) [nucleus] = Ceramide (homo sapiens) [cytosol]
- BiGG: Ceramide (homo sapiens) [cytosol] = Ceramide (homo sapiens) [extracellular]
- BiGG: Ceramide (homo sapiens) [model boundary] = Ceramide (homo sapiens) [extracellular]

Names: Ceramide transport protein; Ceramide Transport Protei; Ceramide Diffusion; Exchange of N-Acylsphingosine

Source identifiers: BiGG CERT1gt, BiGG CERT1rt, BiGG CERT1tn, BiGG CRMte, BiGG EX_crm_hs_e
MetaNetX MNXR96644
